Nitrogen Metabolism (SMP0002403, PW002504)

Organism: Saccharomyces cerevisiae
Category: Metabolite Pathway / Metabolic

Reactions and transport
1. NADP + Isocitric acid => Oxoglutaric acid + Hydrogen Ion + Carbon dioxide + NADPH; catalysed by Isocitrate dehydrogenase [NADP] (IDP3); EC 1.1.1.42
2. Ammonia + Oxoglutaric acid + Hydrogen Ion + NADPH => Water + L-Glutamic acid + NADP; catalysed by NADP-dependent glutamate dehydrogenase 2 (GDH3); EC 1.4.1.4
3. L-Glutamic acid + Ammonia + Adenosine triphosphate => Adenosine diphosphate + L-Glutamine + Phosphate; catalysed by Glutamine synthetase (GLN1); EC 6.3.1.2
4. NADH + Oxoglutaric acid + L-Glutamine => 2 L-Glutamic acid + NAD; catalysed by glutamate synthase (GLT1); EC 1.4.1.14
5. Ammonia + Oxoglutaric acid + Hydrogen Ion + NADPH => L-Glutamic acid + Water + NADP; catalysed by NADP-dependent glutamate dehydrogenase (GDH1); EC 1.4.1.4
6. NADP + Isocitric acid => Oxoglutaric acid + Hydrogen Ion + Carbon dioxide + NADPH; catalysed by Isocitrate dehydrogenase [NADP] cytoplasmic (IDP2); EC 1.1.1.42
7. NADP + Isocitric acid => Oxoglutaric acid + Hydrogen Ion + Carbon dioxide + NADPH; catalysed by Isocitrate dehydrogenase [NADP], mitochondrial (IDP1); EC 1.1.1.42

Proteins
Glutamine synthetase (GLN1, P32288); Isocitrate dehydrogenase [NADP] (IDP3, P53982); Isocitrate dehydrogenase [NADP] cytoplasmic (IDP2, P41939); Isocitrate dehydrogenase [NADP], mitochondrial (IDP1, P21954); glutamate synthase (GLT1, Q12680); NADP-dependent glutamate dehydrogenase 2 (GDH3, P39708); NADP-dependent glutamate dehydrogenase (GDH1, P07262)

Metabolites
Adenosine diphosphate; Adenosine triphosphate; Ammonia; Carbon dioxide; Hydrogen Ion; Isocitric acid; L-Glutamic acid; L-Glutamine; NAD; NADH; NADP; NADPH; Oxoglutaric acid; Phosphate; Water

Summary
The metabolism of nitrogen in yeast involves ammonia and amino acids. Ammonia and oxoglutaric acid react with glutamate dehydrogenase resulting in the release of glutamic acid. Isocitric acid acid reacts with isocitrate dehydrogenase resulting in the release of Oxoglutaric acid which reacts with glutamine resulting in the release of glutamic acid.

References
PMID 8672488, PMID 9287019, PMID 2570348, PMID 11562373, PMID 8923741, PMID 2989290, PMID 9657994, PMID 1989987, PMID 9169867, PMID 24374639, PMID 8068643, PMID 9169871, PMID 9169873, PMID 17322287, PMID 1347768, PMID 9169875